Organism: Bacillus subtilis 168
Source: SubtiWiki functional category

Genes and their functions:
- abn2 (BSU_39330): arabinan degradation
- abnA (BSU_28810): arabinan degradation
- amyE (BSU_03040): starch degradation
- aprE (BSU_10300): protein degradation
- artP (BSU_23980): arginine uptake
- bdbA (BSU_21460): oxidative folding of proteins
- bglC (BSU_18130): beta-1,4-glucan degradation
- bglS (BSU_39070): lichenan degradation
- blyA (BSU_21410): SPß-mediated lysis
- bpr (BSU_15300): protein degradation
- bslA (BSU_31080): biofilm formation, control of entry into sporulation via the phosphorelay
- csn (BSU_26890): chitin degradation
- cwlH (BSU_25710): cell wall metabolism
- cwlO (BSU_34800): cell wall synthesis, cell elongation
- cwlQ (BSU_11570): cell wall turnover
- dacA (BSU_00100): carboxypeptidase
- dacC (BSU_18350): carboxypeptidase
- dacF (BSU_23480): control of peptide cross-linking in spore peptidoglycan
- efeB (BSU_38260): ferrous iron conversion
- epeX (BSU_40180): conpetition with other bacteria, control of liaR-liaS activity
- epr (BSU_38400): protein degradation
- fecC (BSU_07520): iron uptake
- feuA (BSU_01630): acquisition of iron
- fhuD (BSU_33320): siderophore uptake
- flgB (BSU_16180): movement and chemotaxis
- flgC (BSU_16190): movement and chemotaxis
- flgE (BSU_16290): movement and chemotaxis
- flgK (BSU_35410): motility and chemotaxis
- flgM (BSU_35430): control of sigD activity
- flhO (BSU_36400): motility and chemotaxis
- flhP (BSU_36390): motility and chemotaxis
- fliD (BSU_35340): Motility and chemotaxis
- fpbQ (BSU_03830): acquisition of iron
- ganB (BSU_34120): galactan utilization
- ggt (BSU_18410): degradation of poly-glutamate capsules
- glpQ (BSU_02130): glycerol-3-phosphate utilization, degradation of wall teichoic acid during phosphate starvation
- gmuG (BSU_05880): glucomannan utilization
- hag (BSU_35360): motility and chemotaxis
- htrA (BSU_12900): protein quality control
- iseA (BSU_18380): protection against cell envelope stress
- lip (BSU_02700): lipid degradation
- lipB (BSU_08350): lipid degradation
- ltaS (BSU_07710): biosynthesis of lipoteichoic acid
- lytD (BSU_35780): minor autolysin, cell separation
- melE (BSU_30270): uptake of melibiose and raffinose
- metQ (BSU_32730): methionine uptake
- mntA (BSU_30770): manganese uptake
- mpr (BSU_02240): protein degradation
- nprB (BSU_11100): protection of B. subtilis biofilms against competitors
- nprE (BSU_14700): degradation of proteins
- nucB (BSU_25750): DNA degradation after mother cell lysis
- oppA (BSU_11430): initiation of sporulation, competence development
- pbpA (BSU_25000): formation of a rod-shaped peptidoglycan cell wall, spore outgrowth
- pbpB (BSU_15160): septation, cell division
- pbpC (BSU_04140): unknown
- pbpX (BSU_16950): endopeptidase
- pel (BSU_07560): degradation of polygalacturonic acid
- pelB (BSU_18650): degradation of polygalacturonic acid
- pelC (BSU_34950): degradation of polygalacturonic acid
- penP (BSU_18800): resistance to beta-lactam antibiotics
- pgdS (BSU_35860): polyglutamic acid degradation
- phoA (BSU_09410): aquisition of phosphate upon phosphate starvation
- phoB (BSU_05740): aquisition of phosphate upon phosphate starvation, ether lipid synthesis
- phoD (BSU_02620): aquisition of phosphate upon phosphoate starvation, degradation of wall teichoic acid during phosphate starvation
- phy (BSU_19800): utilization of inositol hexakisphosphate (phytate)
- pstS (BSU_24990): high-affinity phosphate uptake
- rbsB (BSU_35960): ribose uptake
- sacB (BSU_34450): utilization of sucrose, production of levan
- sacC (BSU_27030): degradation of levan to fructose
- shfP (BSU_35040): control of sporulation entry in neighbor cells
- sivA (BSU_37800): control of entry into sporulation via the phosphorelay
- sivC (BSU_15960): control of entry into sporulation via the phosphorelay
- sunA (BSU_21480): exported antimicrobial peptide
- tagT (BSU_35840): transfer of anionic cell wall polymers from lipid-linked precursors to peptidoglycan
- tasA (BSU_24620): biofilm formation
- vpr (BSU_38090): protein degradation
- wapA (BSU_39230): intercellular competition
- wprA (BSU_10770): protein quality control
- xepA (BSU_12780): phage release
- xkdG (BSU_12610): unknown
- xkdK (BSU_12650): unknown
- xkdM (BSU_12660): unknown
- xlyA (BSU_12810): PBSX prophage-mediated lysis
- xlyB (BSU_12460): PBSX prophage-mediated lysis
- xynA (BSU_18840): xylan degradation
- xynC (BSU_18150): xylan degradation
- xynD (BSU_18160): arabinoxylan degradation
- yacD (BSU_00720): unknown
- ybdN (BSU_02040): unknown
- ybdO (BSU_02050): unknown
- ybfO (BSU_02310): unknown
- ybxI (BSU_02090): unknown
- ydaJ (BSU_04270): unknown
- ydhF (BSU_05730): unknown
- ydjM (BSU_06250): may be involved in cell wall metabolism (walR regulon)
- ydjN (BSU_06260): unknown
- yeeF (BSU_06812): competetion with other bacteria in biofilms
- yfiY (BSU_08440): acquisition of iron
- yfjA (BSU_08170): unknown
- yfkN (BSU_07840): degradation of c-di-AMP
- yfnI (BSU_07260): biosynthesis of lipoteichoic acid
- yhcR (BSU_09190): utilization of nucleic acids in biofilms
- yjcM (BSU_11910): unknown
- yjfA (BSU_12110): unknown
- yncM (BSU_17690): unknown
- yoaJ (BSU_18630): interaction with plant roots
- yoaW (BSU_18780): unknown
- yobL (BSU_19000): competetion with other bacteria in biofilms
- yocH (BSU_19210): cell wall turnover
- yokI (BSU_21580): competetion with other bacteria in biofilms
- yolA (BSU_21540): unknown
- yolB (BSU_21530): unknown
- yqcG (BSU_25860): eliminates defective cells from developing biofilms
- yqiH (BSU_24200): unknown
- yqxI (BSU_25890): unknown
- yrpD (BSU_26820): unknown
- yrvJ (BSU_27580): cell wall metabolism
- yukE (BSU_31910): secretion and delivery of LXG domain toxins
- yurI (BSU_32540): extracellular RNA degradation
- yvgO (BSU_33410): survival of ethanol stress
- ywaD (BSU_38470): unknown
- ywoF (BSU_36460): unknown
- yxaL (BSU_39940): unknown
- yxeB (BSU_39610): siderophore uptake
- yxiD (BSU_39300): competetion with other bacteria in biofilms
- yxkC (BSU_38850): unknown
- zinT (BSU_26830): zinc-binding protein

The category is: Secreted proteins

Parent categories: Groups of genes
